Regulon: MtlR regulon
Species: Staphylococcus haemolyticus JCSC1435
Database: RegPrecise 3
Biological process: Mannitol utilization
Effector: MtlA, mannitol-specific enzyme IICB PTS component; HPr, phosphocarrier protein
Regulator family: BglG
Regulator locus tag: SH0234
Regulog: MtlR - Staphylococcaceae
Regulator type: Transcription factor
Regulation mode: activator
Size: 4 genes in 1 operons
Method: comparative genomics reconstruction; positions are relative to the first gene's start codon

Regulated operons:
Operon mtlF-mtlR-mtlA-mtlD
  Site: TTGTCACAATTACTGTGACAA at -105 (score 6.8)
  mtlF (SH0235): mannitol specific PTS system, IIBC component
  mtlR (SH0234): transcriptional activator of mannitol operon, BglG family
  mtlA (SH0233): mannitol specific PTS system, IIA component
  mtlD (SH0232): mannitol-1-phosphate 5-dehydrogenase
